A lipid-related gene of Rattus norvegicus (LIPID MAPS Proteome Database).

EC Number: 2.5.1.10
Summary: catalyzes the conversion of geranyl diphosphate and isopentenyl diphosphate to diphosphate and trans, trans-farnesyl diphosphate in the isoprene biosynthetic pathway [RGD, Feb 2006]
Catalytic Activity: Dimethylallyl diphosphate + isopentenyl diphosphate = diphosphate + geranyl diphosphate.
Catalytic Activity: Geranyl diphosphate + isopentenyl diphosphate = diphosphate + (2E,6E)-farnesyl diphosphate.
Cofactor: Name=Mg(2+); Xref=ChEBI:CHEBI:18420; Evidence= ; Note=Binds 3 Mg(2+) ions per subunit. ;
Enzyme Regulation: Inactivated by interferon-induced RSAD2. This inactivation may result of disruption of lipid rafts at the plasma membrane, and thus have an antiviral effect since many enveloped viruses need lipid rafts to bud efficiently out of the cell (By similarity)
Function: Key enzyme in isoprenoid biosynthesis which catalyzes the formation of farnesyl diphosphate (FPP), a precursor for several classes of essential metabolites including sterols, dolichols, carotenoids, and ubiquinones. FPP also serves as substrate for protein farnesylation and geranylgeranylation. Catalyzes the sequential condensation of isopentenyl pyrophosphate with the allylic pyrophosphates, dimethylallyl pyrophosphate, and then with the resultant geranylpyrophosphate to the ultimate product farnesyl pyrophosphate (By similarity)
Pathway: Isoprenoid biosynthesis; farnesyl diphosphate biosynthesis; farnesyl diphosphate from geranyl diphosphate and isopentenyl diphosphate: step 1/1.
Pathway: Isoprenoid biosynthesis; geranyl diphosphate biosynthesis; geranyl diphosphate from dimethylallyl diphosphate and isopentenyl diphosphate: step 1/1.
Similarity: Belongs to the FPP/GGPP synthase family
Subcellular Location: Cytoplasm.
Subunit: Homodimer. Interacts with RSAD2 (By similarity)
Tissue Specificity: Testis, liver, kidney, brain and adrenal gland.
KEGG pathways: HTLV-I infection; Influenza A; Metabolic pathways; Terpenoid backbone biosynthesis
GO function: dimethylallyltranstransferase activity (IEA); farnesyltranstransferase activity (IGI); geranyltranstransferase activity (IDA); metal ion binding (IEA)
GO process: cellular response to fatty acid (IEP); cholesterol biosynthetic process (TAS); farnesyl diphosphate biosynthetic process (IDA); geranyl diphosphate biosynthetic process (IEA); isoprenoid biosynthetic process (IDA); male gonad development (IEP); positive regulation of cell growth involved in cardiac muscle cell development (IMP); positive regulation of cholesterol biosynthetic process (IMP); response to cholesterol (IEP); response to drug (IEP); response to peptide hormone (IEP); response to testosterone (IEP); spermatogenesis (IEP)
GO component: mitochondrial matrix (IDA); peroxisome (IDA)
Domains: Isoprenoid synthase domain; Polyprenyl synthetase

Name of this entry: Fdps, farnesyl diphosphate synthase (Rattus norvegicus).